Organism: Homo sapiens

Regulation collected from pathway and interaction resources:
DUSP3 (Dual specificity protein phosphatase 3) acts on [this gene product] [DEPOD; PMID 1281549]
NEK1 (Serine/threonine-protein kinase Nek1) activates [this gene product] [HPRD, PhosphoPoint, Wang; PMID 1382974]
STAT5A (Signal transducer and activator of transcription 5A) activates [this gene product] [SPIKE, Wang; PMID 15534001]
Signalling regulators without a cited paper, each acts on [this gene product]: ATM [SPIKE]; NEK3 [PhosphoPoint]
Signalling regulators without a cited paper, each activates [this gene product]: NR3C1, PRL, PRLR, STAT5B [Wang]
Signalling regulators without a cited paper, each inhibits [this gene product]: PTPN1 [Wang]
STAT5A (Signal transducer and activator of transcription 5A) induces transcription of [this gene product] [ExTRI, KEGG, NTNU.Curated, RegNetwork, TFactS, TRED, TRRUST, DoRothEA confidence A; PMID 10358045, 10418993, 10471471, 10732325, 10834938, 10993888, 11158330, 11167825, 11287629, 11604235, 11751614, 12060651, 12082616, 12459499, 12596040, 12605675, 12732616, 12746331, 12954634, 14646587, 1491685, 15534001, 15746097, 16832345, 16965262, 16973758, 18024957, 18583090, 19490989, 20980837, 23313770, 7514531, 7519723, 8018556, 8264581, 8274437, 8830676, 8943229, 9231797, 9252424, 9341115, 9343435, 9657743, 9806359, 9817603, 9973262]
NR3C1 (Glucocorticoid receptor) induces transcription of [this gene product] [ExTRI, NTNU.Curated; PMID 10418993, 11158330, 11287629, 12954634, 16965262, 16973758, 23313770, 9252424, 9343435, 9973262]
POU2F1 (POU domain, class 2, transcription factor 1) induces transcription of [this gene product] [ExTRI, NTNU.Curated; PMID 12151092, 14729276, 15798204, 16965262, 19266165, 23313770]
STAT5B (Signal transducer and activator of transcription 5B) induces transcription of [this gene product] [ExTRI, TFactS; PMID 10358045, 10830280, 18583090, 8943229, 9231797, 9341115]
PGR (Progesterone receptor) represses transcription of [this gene product] [ExTRI, NTNU.Curated; PMID 10418993, 10732325, 16973758, 21527503]
STAT1 (Signal transducer and activator of transcription 1-alpha/beta) induces transcription of [this gene product] [ExTRI, KEGG, NTNU.Curated; PMID 10358045, 8830676, 9195960, 9231797]
CEBPB (CCAAT/enhancer-binding protein beta) induces transcription of [this gene product] [ExTRI, NTNU.Curated; PMID 11158330, 11726661, 14976147]
NFKB1 complex represses transcription of [this gene product] [ExTRI, GEREDB, NTNU.Curated; PMID 10834938, 12596040, 14976147]
NFKB1+NFKB2 complex represses transcription of [this gene product] [ExTRI, GEREDB, NTNU.Curated; PMID 10834938, 12596040, 14976147]
NFKB1+REL complex represses transcription of [this gene product] [ExTRI, GEREDB, NTNU.Curated; PMID 10834938, 12596040, 14976147]
NFKB1+RELA complex represses transcription of [this gene product] [ExTRI, GEREDB, NTNU.Curated; PMID 10834938, 12596040, 14976147]
NFKB1+RELB complex represses transcription of [this gene product] [ExTRI, GEREDB, NTNU.Curated; PMID 10834938, 12596040, 14976147]
NFKB2 complex represses transcription of [this gene product] [ExTRI, GEREDB, NTNU.Curated; PMID 10834938, 12596040, 14976147]
NFKB2+REL complex represses transcription of [this gene product] [ExTRI, GEREDB, NTNU.Curated; PMID 10834938, 12596040, 14976147]
NFKB2+RELA complex represses transcription of [this gene product] [ExTRI, GEREDB, NTNU.Curated; PMID 10834938, 12596040, 14976147]
NFKB2+RELB complex represses transcription of [this gene product] [ExTRI, GEREDB, NTNU.Curated; PMID 10834938, 12596040, 14976147]
REL complex represses transcription of [this gene product] [ExTRI, GEREDB, NTNU.Curated; PMID 10834938, 12596040, 14976147]
RELA complex represses transcription of [this gene product] [ExTRI, GEREDB, NTNU.Curated; PMID 10834938, 12596040, 14976147]
RELA+RELB complex represses transcription of [this gene product] [ExTRI, GEREDB, NTNU.Curated; PMID 10834938, 12596040, 14976147]
RELB complex represses transcription of [this gene product] [ExTRI, GEREDB, NTNU.Curated; PMID 10834938, 12596040, 14976147]
REL+RELA complex represses transcription of [this gene product] [ExTRI, GEREDB, NTNU.Curated; PMID 10834938, 12596040, 14976147]
REL+RELB complex represses transcription of [this gene product] [ExTRI, GEREDB, NTNU.Curated; PMID 10834938, 12596040, 14976147]
SMAD3 (SMAD family member 3) represses transcription of [this gene product] [ExTRI, GEREDB, NTNU.Curated; PMID 18024957, 18335503]
STAT3 (Signal transducer and activator of transcription 3) induces transcription of [this gene product] [ExTRI, NTNU.Curated; PMID 7519723, 9195960]
YY1 (Transcriptional repressor protein YY1) represses transcription of [this gene product] [ExTRI, NTNU.Curated; PMID 8114709, 8264581]
NR3C2 (Mineralocorticoid receptor) induces transcription of [this gene product] [ExTRI, NTNU.Curated; PMID 10418993]
RELA (Transcription factor p65) represses transcription of [this gene product] [ExTRI, NTNU.Curated; PMID 10834938]
RUNX2 (Runt-related transcription factor 2) induces transcription of [this gene product] [ExTRI, NTNU.Curated; PMID 15798204]
SMAD2 (SMAD family member 2) represses transcription of [this gene product] [ExTRI, GEREDB, NTNU.Curated; PMID 18024957]
SMAD4 (SMAD family member 4) induces transcription of [this gene product] [GEREDB, NTNU.Curated; PMID 18024957]
Transcription factors without a cited paper, each regulates transcription of [this gene product]: CEBPA [PAZAR, RegNetwork, TRED, DoRothEA confidence A]
Binding partners, no direction known: CDC42 [SPIKE; PMID 20936779]; FHL2 [HuRI, IntAct; PMID 31515488, 32296183]; GRB2 [SPIKE; PMID 20936779]; HTRA2 [HINT, HPRD; PMID 11583623, 15201285, 10971580]; NFYC [SPIKE; PMID 20936779]; RAC1 [SPIKE; PMID 20936779]; TOLLIP [SPIKE; PMID 20936779]

Intercellular roles and location: ecm, extracellular, secreted

Target: CSN2
Identifier: P05814
Protein name: Beta-casein